Complex: RTT109-VPS75 histone acetyltransferase complex
Organism: Saccharomyces cerevisiae S288C
Complex Portal accession: CPX-1333
Assembly: Heterotetramer

Histone acetyltransferase complex that acetylates lysines-9, -27 and possibly -56 on newly synthesized histone H3 during S-phase to mediate nucleosome assembly during DNA replication and DNA repair. Complex formation is required for full activity with VPS75, ensuring that RTT109 is efficiently localized in the nucleus, and presenting histones to RTT109 for acetylation.

Properties: VPS75 forms an obligate homodimer containing an elongated antiparallel helical dimerization domain with globular domains at each end. This is bound on opposite ends by two globular RTT109 molecules to form a symmetrical ring with a hole of approximately 12A diameter. The two RTT109 subunits make extensive sequence-specific contacts with the VPS75 dimer whilst making non-specific interactions with each other.

Gene Ontology: H3 histone acetyltransferase complex (GO:0070775); H3 histone acetyltransferase activity (GO:0010484); chromatin (GO:0000785)

Components:
- VPS75 (Vacuolar protein sorting-associated protein 75, UniProt P53853), 2 copies
- RTT109 (Histone acetyltransferase RTT109, UniProt Q07794), 2 copies

EC: 2.3.1.48
Rhea reactions: RHEA:21992
PDB structures: 3q35
Evidence: physical interaction evidence used in manual assertion (ECO:0000353); intact:EBI-15906767